EC 3.1.3.17, [phosphorylase] phosphatase (SABIO-RK enzyme)
Other names: [phosphorylase a] phosphohydrolase; PR-enzyme; phosphorylase a phosphatase; glycogen phosphorylase phosphatase; protein phosphatase C; type 1 protein phosphatase
Class: Hydrolases > Acting on ester bonds > Phosphoric monoester hydrolases

Reactions measured:
- 4 H2O + Phosphorylase a <-> 4 Phosphate + 2 Phosphorylase b